EC 1.1.1.261: sn-glycerol-1-phosphate dehydrogenase

Other names: glycerol-1-phosphate dehydrogenase [NAD(P)(+)]; Gro1PDH
Class: Oxidoreductases (EC 1.-.-.-) > Acting on the CH-OH group of donors (EC 1.1.-.-) > With NAD(+) or NADP(+) as acceptor (EC 1.1.1.-)
Reaction catalysed:
- sn-glycerol 1-phosphate + NAD(+) = dihydroxyacetone phosphate + NADH + H(+)
- sn-glycerol 1-phosphate + NADP(+) = dihydroxyacetone phosphate + NADPH + H(+)
Rhea reactions: sn-glycerol 1-phosphate + NAD(+) = dihydroxyacetone phosphate + NADH + H(+) (RHEA:21412); sn-glycerol 1-phosphate + NADP(+) = dihydroxyacetone phosphate + NADPH + H(+) (RHEA:21416)
Comments:
- Responsible for the formation of archaea-specific sn-glycerol-1-phosphate, the first step in the biosynthesis of polar lipids in archaea.
- It is the enantiomer of sn-glycerol 3-phosphate, the form of glycerophosphate found in bacteria and eukaryotes.
- The other enzymes involved in the biosynthesis of polar lipids in archaea are EC 2.5.1.41 and EC 2.5.1.42, which together alkylate the hydroxy groups of glycerol 1-phosphate to give unsaturated archaetidic acid, which is acted upon by EC 2.7.7.67 to form CDP-unsaturated archaeol.
- The final step in the pathway involves the addition of L-serine, with concomitant removal of CMP, leading to the production of unsaturated archaetidylserine.
- Activity of the enzyme is stimulated by K(+).
Cofactors recorded on its proteins: Zn(2+) (61), Ni(2+) (7)
Pathways recorded on its proteins:
- Membrane lipid metabolism; glycerophospholipid metabolism (61)

Swiss-Prot proteins (68 in 68 organisms):
- Aeropyrum pernix (strain ATCC 700893 / DSM 11879 / JCM 9820 / NBRC 100138 / K1): egsA (Q9YER2)
- Archaeoglobus fulgidus (strain ATCC 49558 / DSM 4304 / JCM 9628 / NBRC 100126 / VC-16): egsA (O28599)
- Bacillus licheniformis (strain ATCC 14580 / DSM 13 / JCM 2505 / CCUG 7422 / NBRC 12200 / NCIMB 9375 / NCTC 10341 / NRRL NRS-1264 / Gibson 46): egsA (Q65GC3)
- Bacillus subtilis (strain 168): egsA (P94527)
- Bacillus velezensis (strain DSM 23117 / BGSC 10A6 / LMG 26770 / FZB42) (Bacillus amyloliquefaciens subsp. plantarum): egsA (A7Z7G4)
- Caldivirga maquilingensis (strain ATCC 700844 / DSM 13496 / JCM 10307 / IC-167): egsA (A8MC03)
- Cenarchaeum symbiosum (strain A): egsA (A0RXV2)
- Geobacillus stearothermophilus (Bacillus stearothermophilus): egsA (B3EYN8)
- Geobacillus thermodenitrificans (strain NG80-2): egsA (A4IP94)
- Halalkalibacterium halodurans (strain ATCC BAA-125 / DSM 18197 / FERM 7344 / JCM 9153 / C-125) (Bacillus halodurans): egsA (Q9KBR3)
- Haloarcula marismortui (strain ATCC 43049 / DSM 3752 / JCM 8966 / VKM B-1809) (Halobacterium marismortui): egsA (Q5V5G2)
- Halobacterium salinarum (strain ATCC 29341 / DSM 671 / R1): egsA (B0R3A6)
- Halobacterium salinarum (strain ATCC 700922 / JCM 11081 / NRC-1) (Halobacterium halobium): egsA (Q9HS49)
- Haloquadratum walsbyi (strain DSM 16790 / HBSQ001): egsA (Q18JW6)
- Halorubrum lacusprofundi (strain ATCC 49239 / DSM 5036 / JCM 8891 / ACAM 34): egsA (B9LUA0)
- Hyperthermus butylicus (strain DSM 5456 / JCM 9403 / PLM1-5): egsA (A2BN26)
- Ignicoccus hospitalis (strain KIN4/I / DSM 18386 / JCM 14125): egsA (A8ABP9)
- Korarchaeum cryptofilum (strain OPF8): egsA (B1L7K1)
- Metallosphaera sedula (strain ATCC 51363 / DSM 5348 / JCM 9185 / NBRC 15509 / TH2): egsA (A4YIZ1)
- Methanobrevibacter smithii (strain ATCC 35061 / DSM 861 / OCM 144 / PS): egsA (A5UJW3)
- Methanocaldococcus jannaschii (strain ATCC 43067 / DSM 2661 / JAL-1 / JCM 10045 / NBRC 100440) (Methanococcus jannaschii): egsA (Q58122)
- Methanocella arvoryzae (strain DSM 22066 / NBRC 105507 / MRE50): egsA (Q0W4M8)
- Methanococcoides burtonii (strain DSM 6242 / NBRC 107633 / OCM 468 / ACE-M): egsA (Q12X59)
- Methanococcus aeolicus (strain ATCC BAA-1280 / DSM 17508 / OCM 812 / Nankai-3): egsA (A6UUD2)
- Methanococcus maripaludis (strain C5 / ATCC BAA-1333): egsA (A4FZY2)
- Methanococcus maripaludis (strain C6 / ATCC BAA-1332): egsA (A9A874)
- Methanococcus maripaludis (strain C7 / ATCC BAA-1331): egsA (A6VIL2)
- Methanococcus maripaludis (strain DSM 14266 / JCM 13030 / NBRC 101832 / S2 / LL): egsA (Q6M0P4)
- Methanococcus vannielii (strain ATCC 35089 / DSM 1224 / JCM 13029 / OCM 148 / SB): egsA (A6URL4)
- Methanocorpusculum labreanum (strain ATCC 43576 / DSM 4855 / Z): egsA (A2ST19)
- Methanoculleus marisnigri (strain ATCC 35101 / DSM 1498 / JR1): egsA (A3CX71)
- Methanopyrus kandleri (strain AV19 / DSM 6324 / JCM 9639 / NBRC 100938): egsA (Q8TW08)
- Methanoregula boonei (strain DSM 21154 / JCM 14090 / 6A8): egsA (A7I9R4)
- Methanosarcina acetivorans (strain ATCC 35395 / DSM 2834 / JCM 12185 / C2A): egsA (Q8TJU1)
- Methanosarcina barkeri (strain Fusaro / DSM 804): egsA (Q46FR7)
- Methanosarcina mazei (strain ATCC BAA-159 / DSM 3647 / Goe1 / Go1 / JCM 11833 / OCM 88) (Methanosarcina frisia): egsA (Q8PZA4)
- Methanosphaera stadtmanae (strain ATCC 43021 / DSM 3091 / JCM 11832 / MCB-3): egsA (Q2NFL8)
- Methanosphaerula palustris (strain ATCC BAA-1556 / DSM 19958 / E1-9c): egsA (B8GGP5)
- Methanospirillum hungatei JF-1 (strain ATCC 27890 / DSM 864 / NBRC 100397 / JF-1): egsA (Q2FPC7)
- Methanothermobacter thermautotrophicus (strain ATCC 29096 / DSM 1053 / JCM 10044 / NBRC 100330 / Delta H) (Methanobacterium thermoautotrophicum): egsA (P72010)
- Methanothrix thermoacetophila (strain DSM 6194 / JCM 14653 / NBRC 101360 / PT) (Methanosaeta thermophila): egsA (A0B5P3)
- Natronomonas pharaonis (strain ATCC 35678 / DSM 2160 / CIP 103997 / JCM 8858 / NBRC 14720 / NCIMB 2260 / Gabara) (Halobacterium pharaonis): egsA (Q3ING6)
- Nitrosopumilus maritimus (strain SCM1): egsA (A9A2U8)
- Picrophilus torridus (strain ATCC 700027 / DSM 9790 / JCM 10055 / NBRC 100828 / KAW 2/3): egsA (Q6L0R7)
- Pyrobaculum aerophilum (strain ATCC 51768 / DSM 7523 / JCM 9630 / CIP 104966 / NBRC 100827 / IM2): egsA (Q8ZWP5)
- Pyrobaculum arsenaticum (strain DSM 13514 / JCM 11321 / PZ6): egsA (A4WLW1)
- Pyrobaculum calidifontis (strain DSM 21063 / JCM 11548 / VA1): egsA (A3MTM6)
- Pyrobaculum islandicum (strain DSM 4184 / JCM 9189 / GEO3): egsA (A1RV58)
- Pyrobaculum neutrophilum (strain DSM 2338 / JCM 9278 / NBRC 100436 / V24Sta) (Thermoproteus neutrophilus): egsA (B1YCY7)
- Pyrococcus abyssi (strain GE5 / Orsay): egsA (Q9V0V0)
- Pyrococcus furiosus (strain ATCC 43587 / DSM 3638 / JCM 8422 / Vc1): egsA (Q8U147)
- Pyrococcus horikoshii (strain ATCC 700860 / DSM 12428 / JCM 9974 / NBRC 100139 / OT-3): egsA (O59144)
- Saccharolobus islandicus (strain L.S.2.15 / Lassen #1) (Sulfolobus islandicus): egsA (C3MQ22)
- Saccharolobus islandicus (strain M.14.25 / Kamchatka #1) (Sulfolobus islandicus): egsA (C3MVE1)
- Saccharolobus islandicus (strain M.16.27) (Sulfolobus islandicus): egsA (C3N5P0)
- Saccharolobus islandicus (strain M.16.4 / Kamchatka #3) (Sulfolobus islandicus): egsA (C4KHB6)
- Saccharolobus islandicus (strain Y.G.57.14 / Yellowstone #1) (Sulfolobus islandicus): egsA (C3NEA4)
- Saccharolobus islandicus (strain Y.N.15.51 / Yellowstone #2) (Sulfolobus islandicus): egsA (C3NHE5)
- Saccharolobus solfataricus (strain ATCC 35092 / DSM 1617 / JCM 11322 / P2) (Sulfolobus solfataricus): egsA (Q9UXE7)
- Shouchella clausii (strain KSM-K16) (Alkalihalobacillus clausii): egsA (Q5WL08)
- Staphylothermus marinus (strain ATCC 43588 / DSM 3639 / JCM 9404 / F1): egsA (A3DN28)
- Sulfolobus acidocaldarius (strain ATCC 33909 / DSM 639 / JCM 8929 / NBRC 15157 / NCIMB 11770): egsA (Q4JB01)
- Sulfurisphaera tokodaii (strain DSM 16993 / JCM 10545 / NBRC 100140 / 7) (Sulfolobus tokodaii): egsA (P58460)
- Thermococcus kodakarensis (strain ATCC BAA-918 / JCM 12380 / KOD1) (Pyrococcus kodakaraensis (strain KOD1)): egsA (Q5JH91)
- Thermococcus sibiricus (strain DSM 12597 / MM 739): egsA (C6A2E4)
- Thermofilum pendens (strain DSM 2475 / Hrk 5): egsA (A1RZJ9)
- Thermoplasma acidophilum (strain ATCC 25905 / DSM 1728 / JCM 9062 / NBRC 15155 / AMRC-C165): egsA (Q9HJ16)
- Thermoplasma volcanium (strain ATCC 51530 / DSM 4299 / JCM 9571 / NBRC 15438 / GSS1): egsA (Q979B1)
